RPS4B (SGD:S000001246)
Organism: Saccharomyces cerevisiae S288C
Type: Gene Ontology causal activity model

Annotated activities:
- RPS4B acts in cytoplasmic translation [PMID 6814480]
- RPS4B has structural constituent of ribosome [PMID 6814480]
Other statements:
- RPS4B (part of 90S preribosome) [PMID 12150911]
- RPS4B (part of cytosolic small ribosomal subunit) [PMID 6814480]